(E,E)-geranyllinalool (cpd25460) in ModelSEED biochemistry

formula C20H34O, charge 0, mass 290.0; SMILES C=CC(C)(O)CC/C=C(\C)CC/C=C(\C)CCC=C(C)C; InChIKey IQDXAJNQKSIPGB-HQSZAHFGSA-N

Synonyms: (6E,10E)-3,7,11,15-tetramethylhexadeca-1,6,10,14-tetraen-3-ol; (6E,10E)-geranyllinalool; (E,E)-3,7,11,15-tetramethylhexadeca-1,6,10,14-tetraen-3-ol; 3,7,11,15-Tetramethyl-1,6,10,14-hexadecatetraen-3-ol; Geranyl linalool

KEGG C20681; MetaCyc CPD-8848; ChEBI 74299

Formed in:
- H2O + Geranylgeranyl diphosphate => PPi + (E,E)-geranyllinalool (rxn20915, EC 4.2.3.144)
Consumed in:
- NADPH + O2 + H+ + (E,E)-geranyllinalool => 2 H2O + NADP + 4,8,12-trimethyl-1,3,7,11-tridecatetraene + 1-buten-3-one (rxn25038)
- O2 + Reduced flavin + (E,E)-geranyllinalool <=> 2 H2O + H+ + Flavin + 4,8,12-trimethyl-1,3,7,11-tridecatetraene + 1-buten-3-one (rxn47038, EC 1.14.14.58)
- O2 + (E,E)-geranyllinalool + reduced [NADPH--hemoprotein reductase] <=> 2 H2O + H+ + 4,8,12-trimethyl-1,3,7,11-tridecatetraene + 1-buten-3-one + oxidized [NADPH--hemoprotein reductase] (rxn48841)